Polyphosphoinositide phosphatase

Organism: Homo sapiens

Reactions catalysed
PI(16:0/18:1(9Z)) + Adenosine triphosphate => PIP[5](16:0|18:1(9z)) + Adenosine diphosphate
PI(16:0/18:1(9Z)) + Adenosine triphosphate => PIP[5'](16:0/18:1(9Z)) + Adenosine diphosphate

Subunits
Polyphosphoinositide phosphatase (FIG4, UniProt Q92562), EC 3.1.3.-
Protein VAC14 homolog (VAC14, UniProt Q08AM6)
1-phosphatidylinositol-3-phosphate 5-kinase (PIKFYVE, UniProt Q9Y2I7), EC 2.7.1.150. The PI(3,5)P2 regulatory complex regulates both the synthesis and turnover of phosphatidylinositol-3,5-bisphosphate (PtdIns(3,5)P2). Catalyzes the phosphorylation of phosphatidylinositol-3-phosphate on the fifth hydroxyl of the myo- inositol ring, to form phosphatidylinositol-3,5-bisphosphate. Required for endocytic-vacuolar pathway and nuclear migration. Plays a role in the biogenesis of endosome carrier vesicles (ECV)/ multivesicular bodies (MVB) transport intermediates from early endosomes